malonyl-CoA:[acyl-carrier-protein] S-malonyltransferase
KEGG reaction R01626

Equation
Malonyl-CoA + Acyl-carrier protein <=> CoA + Malonyl-[acyl-carrier protein]

Compounds
CoA (C00010, C21H36N7O16P3S)
Malonyl-CoA (C00083, C24H38N7O19P3S)
Acyl-carrier protein (C00229, HSR)
Malonyl-[acyl-carrier protein] (C01209, C3H3O3SR)

Substrate-product pairs
CoA / Malonyl-CoA (RC00004)
Acyl-carrier protein / Malonyl-[acyl-carrier protein] (RC00039)
Malonyl-CoA / Malonyl-[acyl-carrier protein] (RC02727)

Pathways
Fatty acid biosynthesis (map00061)
Mycolic acid biosynthesis (map00074)
Metabolic pathways (map01100)
Biosynthesis of secondary metabolites (map01110)
Fatty acid metabolism (map01212)

Modules
Fatty acid biosynthesis, initiation (M00082)
Meromycolic acid biosynthesis, initiation and elongation FAS II (KasA) (M00885)
Meromycolic acid biosynthesis, initiation and elongation FAS II (KasA and KasB) (M00886)

Enzymes
[acyl-carrier-protein] S-malonyltransferase (EC 2.3.1.39)
fatty-acid synthase system (EC 2.3.1.85)
fatty-acyl-CoA synthase system (EC 2.3.1.86)
(EC 2.3.1.-)

Orthologs
[acyl-carrier-protein] S-malonyltransferase (fabD, MCAT, K00645): human MCAT; budding yeast MCT1; Arabidopsis EMB3147; E. coli fabD
fatty acid synthase, animal type (FASN, K00665): human FASN
fatty acid synthase subunit beta, fungi type (FAS1, K00668): budding yeast FAS1
fatty acid synthase, bacteria type (fas, K11533)
malonate decarboxylase epsilon subunit (mdcH, K13935)

Cross-references
RHEA: 41795
